Reaction: Periplasmic lipopolysaccharide group O:9 46 27 with a long O antigen polysaccharide (MNXM1092206) [side 1] = Periplasmic lipopolysaccharide group O:9 46 27 with a long O antigen polysaccharide (MNXM1092206) [side 2]
Mass and charge balanced. Transport between compartments.
Compounds:
- Periplasmic lipopolysaccharide group O:9 46 27 with a long O antigen polysaccharide (MNXM1092206; biggM:LPS9_46_27__L)

The same reaction in each source database:
- BiGG: Periplasmic lipopolysaccharide group O:9 46 27 with a long O antigen polysaccharide [model boundary] = Periplasmic lipopolysaccharide group O:9 46 27 with a long O antigen polysaccharide [periplasm]

Names: Lipopolysaccharide with a long O-antigenconsisting of 15 repeat unitsgroup O:9 46 27 export

Source identifiers: BiGG DM_LPS9_46_27__L_p
MetaNetX MNXR155899
